Text mining of the figure suggests these Homo sapiens genes: HPR, TCF3, PHEX, NAGA, PAEP, THRA, THRB, MPG, WDTC1

Caption: (A) Schematic model of a MurNAc transport and utilization pathway in E. coli and T. forsythia (adapted from Rruscitto et al 2016). Cytoplasmic Memb, cytoplasmic membrane; PEP, phosphoenolpyruvate; E1, enzyme E1; HPR, histidine protein; EIIA, enzyme IIA. Predicted orthologs are sown in parenthesis (gene IDs) and dashed line arrows connecting intermediates indicate enzyme orthologs involved are not detected.(B) Schematic representation (to scale) of MurTKQ containing loci from a range of human dwelling Bacteroidetes. Key: XthA, predicted Xanthan lyase; Ser/Thr, kinase, predicted serine/threonine kinase; Gtf, contain predicted glycosyltransferase domains; LytB, predicted amidase enhancer; AmpG, predicted muropeptide transporter; Hyp, no known homologies found; Ferredoxin, contains 4Fe4s cluster, FAD-binding motif and homology to ferredoxin proteins; AfuC, predicted α-L-fucosidase; β-lactamase, predicted b-lactamase; MurT, predicted homolog of TfMurT homolog; MurK, predicted homolog of TfMurK; MurQ, predicted homolog of MurQ etherase. Gene annotations are predicted from PATRIC/Refseq annotations and use of BlastP.
Paper: Peptidoglycan synthesis in Tannerella forsythia: scavenging is the modus operandi. Angela Ruscitto, et al. Mol Oral Microbiol. 2018 Apr;33(2):125-132. PMC6167743, Fig. 2
Pathway figure: Schematic model of a MurNAc transport and utilization pathway
